EC 3.4.22.62: caspase-9 (BRENDA) (part 4 of 6)
Reaction: strict requirement for an Asp residue at position P1 and with a marked preference for His at position P2. It has a preferred cleavage sequence of Leu-Gly-His-Asp-/-Xaa

Expression:
- down-regulated (siRNA Si Casp-9-1 efficiently inhibits caspase-9 expression); Homo sapiens [Nie 2014]
- up-regulated (cadmium induces the enzyme); Cyprinus carpio [Gao 2013]
- up-regulated (trichothecin induces apoptosis of HepG2 cells via caspase-9 mediated activation of the mitochondrial death pathway, molecular mechanism, overview); Homo sapiens [Du 2012]

Localisation:
- immunohistochemic expression analysis, overview; Cyprinus carpio [Gao 2013]
- cytoplasm; Homo sapiens, Rattus norvegicus, Cyprinus carpio [Johnson 2004, Eeva 2009, Yan 2008, Day 2008, Gao 2013]
- cytoplasm (intracellular localization of caspase-9 in germinal vesicle stage oocytes analyzed, faint and homogeneous distribution, fluorescent staining); Mus musculus [Arnault 2008]
- cytosol; Homo sapiens, Sus scrofa, Rattus norvegicus [Zhivotovsky 1999, Mishra 2006, Saikumar 2007, Wuerstle 2012]
- cytosol (mitochondrial fraction of cerebral tissue); Sus scrofa [Levenbrown 2008]
- mitochondrion; Homo sapiens [Zhivotovsky 1999, Johnson 2004, Wu 2011, Du 2012]
- nucleus (intracellular localization of caspase-9 in germinal vesicle stage oocytes analyzed, distribution related to chromatin configuration); Mus musculus [Arnault 2008]
- nucleus (phosphorylation of caspase-9 by DYRK1A involves co-localization to the nucleus); Homo sapiens [Seifert 2008]
- photoreceptor outer segment; Rattus norvegicus [Blanch 2014]

Source tissue:
- Lyccasp9 is constitutively ubiquitously expressed, although expression levels vary from tissue to tissue, real-time PCR expression analysis; Larimichthys crocea [Mu 2010]
- immunohistochemic expression analysis, overview; Cyprinus carpio [Gao 2013]
- A2780/CP cell; Homo sapiens [Nie 2014]
- A2780/S cell; Homo sapiens [Nie 2014]
- B-cell (10C9); Homo sapiens [Johnson 2004]
- B-lymphocyte (10C9); Homo sapiens [Johnson 2004]
- blood (high expression level); Larimichthys crocea [Mu 2010]
- blood plasma; Homo sapiens [Wei 2015]
- bone marrow; Mus musculus [Yi 2009]
- bone marrow cell; Mus musculus [Lu 2014]
- brain (caspase-9 is highly expressed in tadpole brain during metamorphosis. Caspase-9 mRNA is expressed mainly in the ventricular area, a site of neuroblast proliferation. Caspase-9, a key members of the mitochondrial death pathway, is implicated in controlling the proliferative status of neuroblasts in the metamorphosing Xenopus brain. Modification of the expression during the critical period of metamorphosis alters the outcome of metamorphic neurogenesis, resulting in a modified brain phenotype in juvenile Xenopus); Xenopus laevis [Coen 2007]
- breast cancer cell; Homo sapiens [Jeong 2011, Bourguet 2014]
- C2C12 cell; Mus musculus [Murray 2008]
- C8 cell (mouse embryonic fibroblast cell oncogenically transformed with both E1A and ras, and containing wild-type p53); Mus musculus [Lin 2006]
- C9 cell (mouse embryonic fibroblast cell oncogenically transformed with both E1A and ras, and containing p53-/-); Mus musculus [Lin 2006]
- Caco-2 cell; Homo sapiens [Yasuda 2009]
- cardiomyocyte cell line (hypoxic conditions); Rattus norvegicus [Mondragon 2008]
- cerebral cortex (mitochondrial fraction of cerebral tissue, hypoxia-treated, classified into a normoxic group and a hypoxic group); Sus scrofa [Levenbrown 2008]
- cerebral cortex (of newborn piglet); Sus scrofa [Mishra 2006]
- cerebral cortex (of newborn piglets); Sus scrofa [Mishra 2004]
- cerebrospinal fluid (caspase-9 is released into the cerebrospinal fluid after severe traumatic brain injury); Homo sapiens [Darwish 2010]
- CHO cell (inhibition of caspase-9 enhances the viability of the CHO cells in both batch and fed-batch suspension cultures. Caspase-9 is possible involved in the apoptotic cell death in batch and fed-batch cultures of CHO cells); Cricetulus griseus [Yun 2007]
- cochlea (cochlear cell line HEI-OC1); Mus musculus [Kim 2009]
- colonic adenocarcinoma cell (caspase-9 mutations in the tumors are detected, the frequency of the mutations is very low and all the mutations are silent mutations that may not alter the function of the caspase protein. Caspase-9 gene mutation may not contribute to the pathogenesis of this cancer); Homo sapiens [Soung 2006]
- colorectal adenocarcinoma cell (from cecum, ascending colon, transverse colon, descending colon, sigmoid colon and rectum. Caspase-9 mutations in the tumors are detected, the frequency of the mutations is very low and all the mutations are silent mutations that may not alter the function of the caspase protein. Caspase-9 gene mutation may not contribute to the pathogenesis of this cancer); Homo sapiens [Soung 2006]
- corpus luteum (activity increases transiently at mid-late luteal phase); Macaca mulatta [Peluffo 2006a]
- corpus luteum (caspase-9 activity increases in the old corpus luteum at estrus, during the functional luteolysis); Rattus norvegicus [Peluffo 2006b]
- cortical collecting duct cell; Homo sapiens [Mukherjee 2009]
- DLD-1 cell; Homo sapiens [Nie 2014]
- embryo; Xenopus laevis [Takayama 2004]
- embryo (heat shock and tumor necrosis factor-alpha induce apoptosis in bovine preimplantation embryos through a caspase-9-dependent mechanism); Bos taurus [Loureiro 2007]
- embryonic fibroblast; Mus musculus [Brentnall 2013]
- embryonic fibroblast cell line (mouse embryonic fibroblast cell oncogenically transformed with both E1A and ras, and containing p53-/-); Mus musculus [Lin 2006]
- embryonic fibroblast cell line (mouse embryonic fibroblast cell oncogenically transformed with both E1A and ras, and containing wild-type p53); Mus musculus [Lin 2006]
- epithelial cell; Cyprinus carpio [Gao 2013]
- erythroid cell; Mus musculus [Lu 2014]
- eye; Rattus norvegicus [Blanch 2014]
- fibroblast; Homo sapiens, Rattus norvegicus [Rodriguez 1999, Lemaire 2005]
- fibroblast (caspase-9 null mouse embryo fibroblast); Mus musculus [McDonnell 2008]
- fibroblast (embryonic); Mus musculus [Gyrd-Hansen 2006]
- fibroblast cell line (human fibroblast GM03349); Homo sapiens [Mukherjee 2009]
- FL cell (cell line HF1A3, wild-type, dominant negative caspase-9 overexpressing); Homo sapiens [Eeva 2009]
- FL5.12 cell; Mus musculus [McDonnell 2008, Brentnall 2013]
- follicular lymphoma cell (cell line HF1A3, wild-type, dominant negative caspase-9 overexpressing); Homo sapiens [Eeva 2009]
- gastric cancer cell (caspase-9 mutations in the tumors are detected, the frequency of the mutations is very low and all the mutations are silent mutations that may not alter the function of the caspase protein. Caspase-9 gene mutation may not contribute to the pathogenesis of this cancer); Homo sapiens [Soung 2006]
- gastric carcinoma cell (caspase-9 mutations in the tumors are detected, the frequency of the mutations is very low and all the mutations are silent mutations that may not alter the function of the caspase protein. Caspase-9 gene mutation may not contribute to the pathogenesis of this cancer); Homo sapiens [Soung 2006]
- gill; Larimichthys crocea [Mu 2010]
- gingiva (gingivial cancer cells (Ca9-22 cells) containing a mutated p53 (mp53) protein by point mutation at codon 248); Homo sapiens [Yamakawa 2008]
- glioma cell; Homo sapiens [Akasaki 2006]
- HCT-116 cell; Homo sapiens [Nie 2014]
- heart; Homo sapiens [Sadhukhan 2006]
- heart (high expression level); Larimichthys crocea [Mu 2010]
- HeLa cell; Homo sapiens [Allan 2003, Li 1997, Cheung 2006, Allan 2007, Wu 2011]
- HeLa cell (effect of the kinase inhibitor harmine on the phosphorylation of Thr125 and on endogenous caspase-9); Homo sapiens [Seifert 2008]
- HeLa cell (treated with doxorubicin (2, 2.5, and 0.25 microg/ml in PBS), doxorubicin-induced cell death); Homo sapiens [Mondragon 2008]
- Hep-G2 cell; Homo sapiens [Du 2012]
- hepatic stellate cell (primary cultures of, in vitro activation by atorvastatin, mevalonic acid and U0126, an activator of the extracellular signal-regulated protein kinase (ERK1/2)); Rattus norvegicus [Aprigliano 2008]
- HL-60 cell; Homo sapiens [Mukherjee 2009]
- HL-60 cell (null mutant of protein p53); Homo sapiens [Tichy 2008]
- HL-60 cell (undifferentiated and differentiated cells, differentiation induced by phorbol-12-myristate-13-acetate (TPA)); Homo sapiens [Yiang 2008]
- HT-29 cell; Homo sapiens [Nie 2014]
- HUVEC cell (cells treated with 10 mg/ml recombinant Vibrio vulnificus cytolysin (rVVC) at 37°C for 4 h, cell viability assay); Homo sapiens [Zhao 2009]
- IMR-32 cell; Homo sapiens [Li 2011]
- intestine; Larimichthys crocea [Mu 2010]
- JURKAT cell; Homo sapiens [Srinivasula 1996, Zhivotovsky 1999, Martelli 2004, Chen 2007]
- JURKAT cell (caspase-9 is indispensable for drug-induced apoptosis in cancer cells. Caspase-9 is not only required for loss of mitochondrial membrane potential but also for caspase-2 activation); Homo sapiens [Samraj 2007]
- JURKAT cell (caspase-9-deficient cells reveal strongly impaired apoptosis, caspase activation, and mitochondrial membrane depolarization upon CD95 triggering. Caspase-9-deficient Jurkat line JMR will prove a very useful tool for further analysis of cell death mechanisms in the absence of apoptosome function); Homo sapiens [Samraj 2006]
- K-562/CP cell; Homo sapiens [Nie 2014]
- K-562/S cell; Homo sapiens [Nie 2014]
- kidney; Larimichthys crocea [Mu 2010]
- kidney (proximal tubular epithelial cell); Rattus norvegicus [Yi 2006]
- kidney (proximal tubule cell); Rattus norvegicus [Saikumar 2007]
- Lewis lung carcinoma cell (isolated from 5-week-old female C57BL/6 mice, intraperitoneal injection of isorhamnetin (0.1 or 0.5 mg/kg) four days after tumor inoculation); Mus musculus [Lee 2008]
- Leydig cell; Mus musculus [Jen 2009]
- liver; Homo sapiens, Mus musculus, Larimichthys crocea [Seol 1999, Johnson 2004, Imao 2006, Mu 2010]
- lung adenocarcinoma cell (caspase-9 mutations in the tumors are detected, the frequency of the mutations is very low and all the mutations are silent mutations that may not alter the function of the caspase protein. Caspase-9 gene mutation may not contribute to the pathogenesis of this cancer); Homo sapiens [Soung 2006]
- lymphoblast (increased caspase 9 activity in lymphoblasts with heterozygous and homozygous Huntington's disease mutation); Homo sapiens [Maglione 2006]
- lymphoblast (increased caspase-9 activity in lymphoblasts with heterozygous and homozygous Huntington's disease mutation); Homo sapiens [Maglione 2006]
- lymphoid cell; Mus musculus [Lu 2014]
- MA-10 cell; Mus musculus [Jen 2009]
- mast cell; Mus musculus [Marsden 2006]
- MCF-7 cell; Homo sapiens [Kasili 2004, Day 2008, Jeong 2011, Nie 2014]
- MDA-MB-231 cell; Homo sapiens [Bourguet 2014, Nie 2014]
- MEF cell; Mus musculus [Brentnall 2013]
- MOLT-4 cell (intact protein p53); Homo sapiens [Tichy 2008]
- muscle; Larimichthys crocea [Mu 2010]
- myeloid cell; Mus musculus [Lu 2014]
- neuroblastoma cell; Homo sapiens [Li 2011]
- non-small cell lung cancer cell line (human H460 NSCLC cells with and without cytochrome c/(d)ATP-induced activation of apoptosis); Homo sapiens [Checinska 2009]
- oocyte (immature, germinal vesicle stage oocytes, GV-oocytes); Mus musculus [Arnault 2008]
- oocyte (no difference in caspase-9 activity in oocytes compared with zygotes. Cultures of oocytes in staurosporine increases the activity of caspase-9); Mus musculus [Papandile 2004]
- oral squamous cell carcinoma cell (wild-type and SOD-antisense); Homo sapiens [Zuo 2009]
- osteoblast (incubated with 0.5-30 mg/l of sodium fluoride (NaF)); Rattus norvegicus [Yan 2008]
- P-815 cell (mastocytoma); Mus musculus [Furuta 2007]
- peripheral blood; Mus musculus [Yi 2009]
- peripheral blood cell (caspase-9 genotyping); Homo sapiens [Andreoli 2009]
- pre-B-cell (FL5.12); Mus musculus [Cepero 2005]
- pro-B-lymphocyte cell line (FL5.12); Mus musculus [Cepero 2005]
- RAW-264.7 cell (caspase-9, which is activated by infection with virulent Mycobacterium tuberculosis, contributes to the inhibition of necrosis of the infected host cells, through suppression of generation of intracellular reactive oxygen species); Mus musculus [Uchiyama 2007]
- renal tubule; Cyprinus carpio [Gao 2013]
- retina (Immunohistochemical locaization of enzyme in outer retina layers, overview); Rattus norvegicus [Blanch 2014]
- retina (developing and adult); Mus musculus [Laguna 2008]
- SAOS-2 cell (treated with doxycycline (2 microg/ml in PBS)); Homo sapiens [Mondragon 2008]
- semen; Homo sapiens [Wei 2015]
- SGC-7901 cell (cells treated with 10 mg/ml recombinant Vibrio vulnificus cytolysin (rVVC) at 37°C for 4 h, cell viability assay); Homo sapiens [Zhao 2009]
- SMMC-7721 cell (cells treated with 10 mg/ml recombinant Vibrio vulnificus cytolysin (rVVC) at 37°C for 4 h, cell viability assay); Homo sapiens [Zhao 2009]
- spleen; Larimichthys crocea [Mu 2010]
- splenocyte (B6 mice, modified by retroviral transduction); Mus musculus [de Witte 2008]
- T-cell; Homo sapiens [Srinivasula 1996]
- T-lymphocyte (retroviral transduction of); Mus musculus [de Witte 2008]
- testis (ischemia-reperfusion of the testis results in germ-cell-specific apoptosis and a reduction in daily sperm production. Oxidative stress products accumulate in the testis following ischemia-reperfusion and demonstrate that the observed germ-cell-specific apoptosis is stimulated through a mitochondrial caspase-9-dependent pathway); Mus musculus [Lysiak 2007]
- U-138MG cell (treated with different concentrations of marine sponge extracts of Polymastia janeirensis); Homo sapiens [Conte da Frota 2008]
- U-937 cell (treated with doxorubicin (2, 2.5, and 0.25 microg/ml in PBS), doxorubicin-induced cell death); Homo sapiens [Mondragon 2008]
- U2-OS cell (transfected with vectors carrying caspase-9 point mutations and GFP-DYRK1A, immunofluorescence staining); Homo sapiens [Seifert 2008]
- U2-OS cell (treated with doxorubicin (2, 2.5, and 0.25 microg/ml in PBS), doxorubicin-induced cell death); Homo sapiens [Mondragon 2008]
- zygote (no difference in caspase-9 activity in oocytes compared with zygotes); Mus musculus [Papandile 2004]

References:
[Srinivasula 1996] Srinivasula, S.M.; Fernandes-Alnemri, T.; Zangrilli, J.; Robertson, N.; Armstrong, R.C.; Wang, L.; Trapani, J.A.; Tomaselli, K.J.; Litwack, G.; Alnemri E.S. The Ced-3/interleukin 1beta converting enzyme-like homolog Mch6 and the lamin-cleaving enzyme Mch2alpha are substrates for the apoptotic mediator CPP32 (1996), J. Biol. Chem., 271, 27099-27106.
[Seol 1999] Seol, D.W.; Billiar, T.R. A caspase-9 variant missing the catalytic site is an endogenous inhibitor of apoptosis (1999), J. Biol. Chem., 274, 2072-2076.
[Allan 2003] Allan, L.A.; Morrice, N.; Brady, S.; Magee, G.; Pathak, S.; Clarke, P.R. Inhibition of caspase-9 through phosphorylation at Thr 125 by ERK MAPK (2003), Nat. Cell Biol., 5, 647-654.
[Rodriguez 1999] Rodriguez, J.; Lazebnik, Y. Caspase-9 and APAF-1 form an active holoenzyme (1999), Genes Dev., 13, 3179-3184.
[Zhivotovsky 1999] Zhivotovsky, B.; Samali, A.; Gahm, A.; Orrenius, S. Caspases: their intracellular localization and translocation during apoptosis (1999), Cell Death Differ., 6, 644-651.
[Li 1997] Li, P.; Nijhawan, D.; Budihardjo, I.; Srinivasula, S.M.; Ahman, M.; Alnemric, E.S.; Wang, X. Cytochrome c and dATP-dependent formation of Apaf-1/caspase-9 complex initiates an apoptotic protease cascade (1997), Cell, 91, 479-489.
[Soung 2006] Soung, Y.H.; Lee, J.W.; Kim, S.Y.; Park, W.S.; Nam, S.W.; Lee, J.Y.; Yoo, N.J.; Lee, S.H. Mutational analysis of proapoptotic caspase-9 gene in common human carcinomas (2006), APMIS, 114, 292-297.
[Johnson 2004] Johnson, C.R.; Jarvis, W.D. Caspase-9 regulation: an update (2004), Apoptosis, 9, 423-427.
[Takayama 2004] Takayama, E.; Higo, T.; Kai, M.; Fukasawa, M.; Nakajima, K.; Hara, H.; Tadakuma, T.; Igarashi, K.; Yaoita, Y.; Shiokawa, K. Involvement of caspase-9 in execution of the maternal program of apoptosis in Xenopus late blastulae overexpressed with S-adenosylmethionine decarboxylase (2004), Biochem. Biophys. Res. Commun., 325, 1367-1375.
[Marsden 2006] Marsden, V.S.; Kaufmann, T.; Oreilly, L.A.; Adams, J.M.; Strasser, A. Apaf-1 and caspase-9 are required for cytokine withdrawal-induced apoptosis of mast cells but dispensable for their functional and clonogenic death (2006), Blood, 107, 1872-1877.
[Lin 2006] Lin, L.; Zakeri, Z. p53, Apaf-1, caspase-3, and -9 are dispensable for Cdk5 activation during cell death (2006), Cell Death Differ., 13, 141-150.
[Cheung 2006] Cheung, H.H.; Lynn Kelly, N.; Liston, P.; Korneluk, R.G. Involvement of caspase-2 and caspase-9 in endoplasmic reticulum stress-induced apoptosis: a role for the IAPs (2006), Exp. Cell Res., 312, 2347-2357.
[Martelli 2004] Martelli, A.M.; Cappellini, A.; Tazzari, P.L.; Billi, A.M.; Tassi, C.; Ricci, F.; Fala, F.; Conte, R. Caspase-9 is the upstream caspase activated by 8-methoxypsoralen and ultraviolet-A radiation treatment of Jurkat T leukemia cells and normal T lymphocytes (2004), Haematologica, 89, 471-479.
[Kasili 2004] Kasili, P.M.; Song, J.M.; Vo-Dinh, T. Optical sensor for the detection of caspase-9 activity in a single cell (2004), J. Am. Chem. Soc., 126, 2799-2806.
[Akasaki 2006] Akasaki, Y.; Liu, G.; Matunda, H.H.; Ng, H.; Yuan, X.; Zeng, Z.; Black, K.L.; Yu, J.S. A peroxisome proliferator-activated receptor-gamma agonist, troglitazone, facilitates caspase-8 and -9 activities by increasing the enzymatic activity of protein-tyrosine phosphatase-1B on human glioma cells (2006), J. Biol. Chem., 281, 6165-6174.
[Peluffo 2006a] Peluffo, M.C.; Young, K.A.; Stouffer, R.L. Dynamic expression of caspase-2, -3, -8, and -9 proteins and enzyme activity, but not messenger ribonucleic acid, in the monkey corpus luteum during the menstrual cycle (2006), J. Clin. Endocrinol. Metab., 90, 2327-2335.
[Imao 2006] Imao, M.; Nagaki, M.; Imose, M.; Moriwaki, H. Differential caspase-9-dependent signaling pathway between tumor necrosis factor receptor- and Fas-mediated hepatocyte apoptosis in mice (2006), Liver Int., 26, 137-146.
[Maglione 2006] Maglione, V.; Cannella, M.; Gradini, R.; Cislaghi, G.; Squitieri, F. Huntingtin fragmentation and increased caspase 3, 8, and 9 activities in lymphoblasts with heterozygous and homozygous Huntington's disease mutation (2006), Mech. Ageing Dev., 127, 213-216.
[Yi 2006] Yi, X.; Wang, J.; Seol, D.W.; Dong, Z. Characterization of cell clones stably transfected with short form caspase-9: apoptotic resistance and Bcl-XL expression (2006), Mol. Cell. Biochem., 282, 1-12.
[Mishra 2004] Mishra, O.P.; Delivoria-Papadopoulos, M. ATP and cytochrome c-dependent inhibition of caspase-9 activity in the cerebral cortex of newborn piglets (2004), Neurosci. Lett., 364, 119-123.
[Mishra 2006] Mishra, O.P.; Delivoria-Papadopoulos, M. Effect of neuronal nitric oxide synthase inhibition on caspase-9 activity during hypoxia in the cerebral cortex of newborn piglets (2006), Neurosci. Lett., 401, 81-85.
[Lemaire 2005] Lemaire, C.; Godefroy, N.; Costina-Parvu, I.; Rincheval, V.; Renaud, F.; Trotot, P.; Bouleau, S.; Mignotte, B.; Vayssiere, J.L. Caspase-9 can antagonize p53-induced apoptosis by generating a p76(Rb) truncated form of Rb (2005), Oncogene, 24, 3297-3308.
[Cepero 2005] Cepero, E.; King, A.M.; Coffey, L.M.; Perez, R.G.; Boise, L.H. Caspase-9 and effector caspases have sequential and distinct effects on mitochondria (2005), Oncogene, 24, 6354-6366.
[Sadhukhan 2006] Sadhukhan, R.; Leone, J.W.; Lull, J.; Wang, Z.; Kletzien, R.F.; Heinrikson, R.L.; Tomasselli, A.G. An efficient method to express and refold a truncated human procaspase-9: a caspase with activity toward Glu-X bonds (2006), Protein Expr. Purif., 46, 299-308.
[Peluffo 2006b] Peluffo, M.C.; Bussmann, L.; Stouffer, R.L.; Tesone, M. Expression of caspase-2, -3, -8 and -9 proteins and enzyme activity in the corpus luteum of the rat at different stages during the natural estrous cycle (2006), Reproduction, 132, 465-475.
[Papandile 2004] Papandile, A.; Tyas, D.; OMalley, D.M.; Warner, C.M. Analysis of caspase-3, caspase-8 and caspase-9 enzymatic activities in mouse oocytes and zygotes (2004), Zygote, 12, 57-64.
[Lysiak 2007] Lysiak, J.J.; Zheng, S.; Woodson, R.; Turner, T.T. Caspase-9-dependent pathway to murine germ cell apoptosis: mediation by oxidative stress, BAX, and caspase 2 (2007), Cell Tissue Res., 328, 411-419.
[Saikumar 2007] Saikumar, P.; Mikhailova, M.; Pandeswara, S.L. Regulation of caspase-9 activity by differential binding to the apoptosome complex (2007), Front. Biosci., 12, 3343-3354.
[Uchiyama 2007] Uchiyama, R.; Kawamura, I.; Fujimura, T.; Kawanishi, M.; Tsuchiya, K.; Tominaga, T.; Kaku, T.; Fukasawa, Y.; Sakai, S.; Nomura, T.; Mitsuyama, M. Involvement of caspase-9 in the inhibition of necrosis of RAW 264 cells infected with Mycobacterium tuberculosis (2007), Infect. Immun., 75, 2894-2902.
[Samraj 2006] Samraj, A.K.; Keil, E.; Ueffing, N.; Schulze-Osthoff, K.; Schmitz, I. Loss of caspase-9 provides genetic evidence for the type I/II concept of CD95-mediated apoptosis (2006), J. Biol. Chem., 281, 29652-29659.
[Furuta 2007] Furuta, K.; Nakayama, K.; Sugimoto, Y.; Ichikawa, A.; Tanaka, S. Activation of histidine decarboxylase through post-translational cleavage by caspase-9 in a mouse mastocytoma P-815 (2007), J. Biol. Chem., 282, 13438-13446.
[Chen 2007] Chen, M.; Guerrero, A.D.; Huang, L.; Shabier, Z.; Pan, M.; Tan, T.H.; Wang, J. Caspase-9-induced mitochondrial disruption through cleavage of anti-apoptotic BCL-2 family members (2007), J. Biol. Chem., 282, 33888-33895.
[Yun 2007] Yun, C.Y.; Liu, S.; Lim, S.F.; Wang, T.; Chung, B.Y.; Jiat Teo, J.; Chuan, K.H.; Soon, A.S.; Goh, K.S.; Song, Z. Specific inhibition of caspase-8 and -9 in CHO cells enhances cell viability in batch and fed-batch cultures (2007), Metab. Eng., 9, 406-418.
[Samraj 2007] Samraj, A.K.; Sohn, D.; Schulze-Osthoff, K.; Schmitz, I. Loss of caspase-9 reveals its essential role for caspase-2 activation and mitochondrial membrane depolarization (2007), Mol. Biol. Cell, 18, 84-93.
[Allan 2007] Allan, L.A.; Clarke, P.R. Phosphorylation of caspase-9 by CDK1/cyclin B1 protects mitotic cells against apoptosis (2007), Mol. Cell, 26, 301-310.
[Gyrd-Hansen 2006] Gyrd-Hansen, M.; Farkas, T.; Fehrenbacher, N.; Bastholm, L.; Hoyer-Hansen, M.; Elling, F.; Wallach, D.; Flavell, R.; Kroemer, G.; Nylandsted, J.; Jaeaettelae, M. Apoptosome-independent activation of the lysosomal cell death pathway by caspase-9 (2006), Mol. Cell. Biol., 26, 7880-7891.
[Coen 2007] Coen, L.; Le Blay, K.; Rowe, I.; Demeneix, B.A. Caspase-9 regulates apoptosis/proliferation balance during metamorphic brain remodeling in Xenopus (2007), Proc. Natl. Acad. Sci. USA, 104, 8502-8507.
[Loureiro 2007] Loureiro, B.; Brad, A.M.; Hansen, P.J. Heat shock and tumor necrosis factor-alpha induce apoptosis in bovine preimplantation embryos through a caspase-9-dependent mechanism (2007), Reproduction, 133, 1129-1137.
[Eeva 2009] Eeva, J.; Nuutinen, U.; Ropponen, A.; Maettoe, M.; Eray, M.; Pellinen, R.; Wahlfors, J.; Pelkonen, J. The involvement of mitochondria and the caspase-9 activation pathway in rituximab-induced apoptosis in FL cells (2009), Apoptosis, 14, 687-698.
[Yan 2008] Yan, X.; Feng, C.; Chen, Q.; Li, W.; Wang, H.; Lv, L.; Smith, G.W.; Wang, J. Effects of sodium fluoride treatment in vitro on cell proliferation, apoptosis and caspase-3 and caspase-9 mRNA expression by neonatal rat osteoblasts (2008), Arch. Toxicol., 83, 451-458.
[Yi 2009] Yi, J.Y.; Hirabayashi, Y.; Choi, Y.K.; Kodama, Y.; Kanno, J.; Han, J.H.; Inoue, T.; Yoon, B.I. Benzene activates caspase-4 and -12 at the transcription level, without an association with apoptosis, in mouse bone marrow cells lacking the p53 gene (2009), Arch. Toxicol., 83, 795-803.
[Day 2008] Day, T.W.; Huang, S.; Safa, A.R. c-FLIP knockdown induces ligand-independent DR5-, FADD-, caspase-8-, and caspase-9-dependent apoptosis in breast cancer cells (2008), Biochem. Pharmacol., 76, 1694-1704.
[Kim 2009] Kim, S.J.; Shin, B.G.; Choi, I.Y.; Kim, D.H.; Kim, M.C.; Myung, N.Y.; Moon, P.D.; Lee, J.H.; An, H.J.; Kim, N.H.; Lee, J.Y.; So, H.S.; Park, R.K.; Jeong, H.J.; Um, J.Y.; Kim, H.M.; Hong, S.H. Hwanggunchungyitang prevents cadmium-induced ototoxicity through suppression of the activation of caspase-9 and extracellular signal-related kinase in auditory HEI-OC1 cells (2009), Biol. Pharm. Bull., 32, 213-219.
[Lee 2008] Lee, H.J.; Lee, H.J.; Lee, E.O.; Ko, S.G.; Bae, H.S.; Kim, C.H.; Ahn, K.S.; Lu, J.; Kim, S.H. Mitochondria-cytochrome C-caspase-9 cascade mediates isorhamnetin-induced apoptosis (2008), Cancer Lett., 270, 342-353.
[Yamakawa 2008] Yamakawa, N.; Takahashi, A.; Mori, E.; Imai, Y.; Furusawa, Y.; Ohnishi, K.; Kirita, T.; Ohnishi, T. High LET radiation enhances apoptosis in mutated p53 cancer cells through Caspase-9 activation (2008), Cancer Sci., 99, 1455-1460.
[Zuo 2009] Zuo, Y.; Xiang, B.; Yang, J.; Sun, X.; Wang, Y.; Cang, H.; Yi, J. Oxidative modification of caspase-9 facilitates its activation via disulfide-mediated interaction with APAF-1 (2009), Cell Res., 19, 449-457.
[Laguna 2008] Laguna, A.; Aranda, S.; Barallobre, M.J.; Barhoum, R.; Fernandez, E.; Fotaki, V.; Delabar, J.M.; de la Luna, S.; de la Villa, P.; Arbones, M.L. The protein kinase DYRK1A regulates caspase-9-mediated apoptosis during retina development (2008), Dev. Cell, 15, 841-853.
[Arnault 2008] Arnault, E.; Tosca, L.; Courtot, A.M.; Doussau, M.; Pesty, A.; Finaz, C.; Allemand, I.; Lefevre, B. Caspase-2(L), caspase-9, and caspase-3 during in vitro maturation and fragmentation of the mouse oocyte (2008), Dev. Dyn., 237, 3892-3903.
[Jen 2009] Jen, C.Y.; Lin, C.Y.; Leu, S.F.; Huang, B.M. Cordycepin induced MA-10 mouse Leydig tumor cell apoptosis through caspase-9 pathway (2009), Evid. Based. Complement Alternat. Med., 2009, 1-10.
[Seifert 2008] Seifert, A.; Allan, L.A.; Clarke, P.R. DYRK1A phosphorylates caspase 9 at an inhibitory site and is potently inhibited in human cells by harmine (2008), FEBS J., 275, 6268-6280.
[Yiang 2008] Yiang, G.T.; Yu, Y.L.; Hu, S.C.; Chen, M.H.; Wang, J.J.; Wei, C.W. PKC and MEK pathways inhibit caspase-9/-3-mediated cytotoxicity in differentiated cells (2008), FEBS Lett., 582, 881-885.
[Tichy 2008] Tichy, A.; Zaskodova, D.; Pejchal, J.; Rezacova, M.; Osterreicher, J.; Vavrova, J.; Cerman, J. Gamma irradiation of human leukaemic cells HL-60 and MOLT-4 induces decrease in Mcl-1 and Bid, release of cytochrome c, and activation of caspase-8 and caspase-9 (2008), Int. J. Radiat. Biol., 84, 523-530.
[Conte da Frota 2008] Conte da Frota, M.L.; Braganhol, E.; Delgado Canedo, A.; Klamt, F.; Apel, M.A.; Mothes, B.; Lerner, C.; Oliveira Battastini, A.M.; Henriques, A.T.; Fonseca Moreira, J.C. Extracts of marine sponge Polymastia janeirensis induce oxidative cell death through a caspase-9 apoptotic pathway in human U138MG glioma cell line (2008), Invest. New Drugs, 27, 440-446.
[McDonnell 2008] McDonnell, M.A.; Abedin, M.J.; Melendez, M.; Platikanova, T.N.; Ecklund, J.R.; Ahmed, K.; Kelekar, A. Phosphorylation of murine caspase-9 by the protein kinase casein kinase 2 regulates its cleavage by caspase-8 (2008), J. Biol. Chem., 283, 20149-20158.
[Murray 2008] Murray, T.V.; McMahon, J.M.; Howley, B.A.; Stanley, A.; Ritter, T.; Mohr, A.; Zwacka, R.; Fearnhead, H.O. A non-apoptotic role for caspase-9 in muscle differentiation (2008), J. Cell Sci., 121, 3786-3793.
[Yasuda 2009] Yasuda, Y.; Saito, M.; Yamamura, T.; Yaguchi, T.; Nishizaki, T. Extracellular adenosine induces apoptosis in Caco-2 human colonic cancer cells by activating caspase-9/-3 via A(2a) adenosine receptors (2009), J. Gastroenterol., 44, 56-65.
[de Witte 2008] de Witte, M.A.; Jorritsma, A.; Swart, E.; Straathof, K.C.; de Punder, K.; Haanen, J.B.; Rooney, C.M.; Schumacher, T.N. An inducible caspase 9 safety switch can halt cell therapy-induced autoimmune disease (2008), J. Immunol., 180, 6365-6373.
[Mondragon 2008] Mondragon, L.; Orzaez, M.; Sanclimens, G.; Moure, A.; Arminan, A.; Sepulveda, P.; Messeguer, A.; Vicent, M.J.; Perez-Paya, E. Modulation of cellular apoptosis with apoptotic protease-activating factor 1 (Apaf-1) inhibitors (2008), J. Med. Chem., 51, 521-529.
[Andreoli 2009] Andreoli, V.; Trecroci, F.; La Russa, A.; Valentino, P.; Condino, F.; Latorre, V.; Nistico, R.; Pirritano, D.; Del Giudice, F.; Canino, M.; Cittadella, R.; Quattrone, A. CASP-9: A susceptibility locus for multiple sclerosis in Italy (2009), J. Neuroimmunol., 210, 100-103.
[Checinska 2009] Checinska, A.; Giaccone, G.; Rodriguez, J.A.; Kruyt, F.A.; Jimenez, C.R. Comparative proteomics analysis of caspase-9-protein complexes in untreated and cytochrome c/dATP stimulated lysates of NSCLC cells (2009), J. Proteomics, 72, 575-585.
[Aprigliano 2008] Aprigliano, I.; Dudas, J.; Ramadori, G.; Saile, B. Atorvastatin induces apoptosis by a caspase-9-dependent pathway: an in vitro study on activated rat hepatic stellate cells (2008), Liver Int., 28, 546-557.
[Zhao 2009] Zhao, J.F.; Sun, A.H.; Ruan, P.; Zhao, X.H.; Lu, M.Q.; Yan, J. Vibrio vulnificus cytolysin induces apoptosis in HUVEC, SGC-7901 and SMMC-7721 cells via caspase-9/3-dependent pathway (2009), Microb. Pathog., 46, 194-200.
[Mukherjee 2009] Mukherjee, J.J.; Gupta, S.K.; Kumar, S. Inhibition of benzopyrene-diol-epoxide (BPDE)-induced bax and caspase-9 by cadmium: role of mitogen activated protein kinase (2009), Mutat. Res., 661, 41-46.
[Levenbrown 2008] Levenbrown, Y.; Ashraf, Q.M.; Maounis, N.; Mishra, O.P.; Delivoria-Papadopoulos, M. Phosphorylation of caspase-9 in the cytosolic fraction of the cerebral cortex of newborn piglets following hypoxia (2008), Neurosci. Lett., 447, 96-99.
[Darwish 2010] Darwish, R.S.; Amiridze, N.S. Detectable levels of cytochrome C and activated caspase-9 in cerebrospinal fluid after human traumatic brain injury (2010), Neurocrit. Care, 12, 337-341.
[Jeong 2011] Jeong, H.S.; Choi, H.Y.; Lee, E.R.; Kim, J.H.; Jeon, K.; Lee, H.J.; Cho, S.G. Involvement of caspase-9 in autophagy-mediated cell survival pathway (2011), Biochim. Biophys. Acta, 1813, 80-90.
[Wu 2011] Wu, Y.; Wang, D.; Wang, X.; Wang, Y.; Ren, F.; Chang, D.; Chang, Z.; Jia, B. Caspase 3 is activated through caspase 8 instead of caspase 9 during H2O2-induced apoptosis in HeLa cells (2011), Cell. Physiol. Biochem., 27, 539-546.
[Mu 2010] Mu, Y.; Xiao, X.; Zhang, J.; Ao, J.; Chen, X. Molecular cloning and functional characterization of caspase 9 in large yellow croaker (Pseudosciaena crocea) (2010), Dev. Comp. Immunol., 34, 300-307.
[Li 2011] Li, T.; Cui, Z.B.; Ke, X.X.; Tan, J.; Li, F.F.; Li, T.; Wang, X.W.; Cui, H.J. Essential role for p53 and caspase-9 in DNA damaging drug-induced apoptosis in neuroblastoma IMR32 cells (2011), DNA Cell Biol., 30, 1045-1050.
[Du 2012] Du, R.H.; Cui, J.T.; Wang, T.; Zhang, A.H.; Tan, R.X. Trichothecin induces apoptosis of HepG2 cells via caspase-9 mediated activation of the mitochondrial death pathway (2012), Toxicon, 59, 143-150.
[Gao 2013] Gao, D.; Xu, Z.; Zhang, X.; Wang, H.; Wang, Y.; Min, W. Molecular cloning, immunohistochemical localization, characterization and expression analysis of caspase-9 from the purse red common carp (Cyprinus carpio) exposed to cadmium (2013), Aquat. Toxicol., 142-143, 53-62.
[Bourguet 2014] Bourguet, C.B.; Boulay, P.L.; Claing, A.; Lubell, W.D. Design and synthesis of novel azapeptide activators of apoptosis mediated by caspase-9 in cancer cells (2014), Bioorg. Med. Chem. Lett., 24, 3361-3365.
[Lu 2014] Lu, E.P.; McLellan, M.; Ding, L.; Fulton, R.; Mardis, E.R.; Wilson, R.K.; Miller, C.A.; Westervelt, P.; DiPersio, J.F.; Link, D.C.; Walter, M.J.; Ley, T.J.; Graubert, T.A. Caspase-9 is required for normal hematopoietic development and protection from alkylator-induced DNA damage in mice (2014), Blood, 124, 3887-3895.
[Brentnall 2013] Brentnall, M.; Rodriguez-Menocal, L.; De Guevara, R.L.; Cepero, E.; Boise, L.H. Caspase-9, caspase-3 and caspase-7 have distinct roles during intrinsic apoptosis (2013), BMC Cell Biol., 14, 32.
[Nie 2014] Nie, C.; Luo, Y.; Zhao, X.; Luo, N.; Tong, A.; Liu, X.; Yuan, Z.; Wang, C.; Wei, Y. Caspase-9 mediates Puma activation in UCN-01-induced apoptosis (2014), Cell Death Dis., 5, e1495.
[Wuerstle 2012] Wuerstle, M.L.; Laussmann, M.A.; Rehm, M. The central role of initiator caspase-9 in apoptosis signal transduction and the regulation of its activation and activity on the apoptosome (2012), Exp. Cell Res., 318, 1213-1220.
[Blanch 2014] Blanch, R.J.; Ahmed, Z.; Thompson, A.R.; Akpan, N.; Snead, D.R.; Berry, M.; Troy, C.M.; Scott, R.A.; Logan, A. Caspase-9 mediates photoreceptor death after blunt ocular trauma (2014), Invest. Ophthalmol. Vis. Sci., 55, 6350-6357.
[Wei 2015] Wei, X.; Li, Q.; Han, Z.; Lin, D.; Yu, P. Differences in caspase-8 and -9 activity and sperm motility in infertile males of Li nationality in China (2015), Int. J. Clin. Exp. Med., 8, 4721-4726 .